# Homochlorcyclizine hydrochloride (JP18)
KEGG drug D01460
Also called: Homochlorcyclizine dihydrochloride; SA 97 dihydrochloride; Homoclomin (TN)

[Properties]
- Formula: C19H23ClN2. 2HCl
- Exact mass: 386.1083
- Mol weight: 387.7742

[Efficacy]
- Antiallergic, H1 receptor antagonist

[Targets]
- HRH1

[Pathways of the targets]
- Neuroactive ligand-receptor interaction (hsa04080)
- Inflammatory mediator regulation of TRP channels (hsa04750)

[Interactions]
- Drug interaction

[Class]
- Anti-allergic agent
- DG01557  Histamine receptor antagonist
- DG01482  Histamine receptor H1 antagonist

[Classification]
- Therapeutic category of drugs in Japan > 4  Agents affecting cellular function > 44  Allergic agents > 441  Antihistamines > 4419  Others
- Drug groups > Anti-allergic agent > DG01557  Histamine receptor antagonist > DG01482  Histamine receptor H1 antagonist > DG01328  Homochlorcyclizine
- Drug classes > Anti-allergic agent > DG01482  Histamine receptor H1 antagonist
- Target-based classification of drugs > G Protein-coupled receptors > Rhodopsin family > Histamine > HRH1
- Drugs listed in the Japanese Pharmacopoeia > Chemicals

[Comment]
- Therapeutic category: 4419
- Chemical structure group: DG01328

[Cross-references]
- CAS: 1982-36-1
- PubChem: 7848523
- ChEBI: 31671
- LigandBox: D01460
- NIKKAJI: J1.962.282G
